A drug

## Properties
  Formula: CH6O6P2. xTc

## Efficacy
  Diagnostic aid, Radioactive agent

This drug is Technetium Tc 99m medronate (USP).
KEGG drug D02029
Also called: Technetium (99mTc) methylenediphosphonate; Tc-99m Mdp; AN-MDP (TN)

## Classification
  Anatomical Therapeutic Chemical (ATC) classification > V VARIOUS > V09 DIAGNOSTIC RADIOPHARMACEUTICALS > V09B SKELETON > V09BA Technetium (99mTc) compounds > V09BA02 Technetium (99mTc) medronic acid
  Therapeutic category of drugs in Japan > 4  Agents affecting cellular function > 43  Radioactive drugs > 430  Radioactive drugs > 4300  Radioactive drugs

## Comment
  Diagnostic aid (skeletal imaging)
  Therapeutic category: 4300
  ATC code: V09BA02
  Chemical structure group: DG01190
  Product (DG01190): D02029<JP/US>

## Cross-references
  CAS: 63347-66-0
  PubChem: 7849091
  LigandBox: D02029
